Regulon: HexR regulon
Species: Burkholderia pseudomallei K96243
Database: RegPrecise 3
Biological process: Central carbohydrate metabolism
Effector: 2-keto-3-deoxy-6-phosphogluconate
Regulator family: RpiR
Regulator locus tag: BPSL2933
Regulog: HexR - Burkholderia
Regulator type: Transcription factor
Regulation mode: repressor (activator)
Size: 6 genes in 3 operons
Method: comparative genomics reconstruction; positions are relative to the first gene's start codon

Regulated operons:
Operon hexR
  Sites: TAGTAGAAAAACTACAT at -212 (score 5.5); TTGTAGATTTTCTACAA at -69 (score 6)
  hexR (BPSL2933): Central carbohydrate metabolism transcription regulator HexR, RpiR family
Operon zwf-pgl-glk
  Site: TTGTAGTTAAACTACAA at -85 (score 5.7)
  zwf (BPSL2612): Glucose-6-phosphate 1-dehydrogenase (EC 1.1.1.49)
  pgl (BPSL2613): 6-phosphogluconolactonase (EC 3.1.1.31), eukaryotic type
  glk (BPSL2614): Glucokinase (EC 2.7.1.2) / HTH-type transcriptional regulator HexR
Operon edd-eda
  Sites: TTGTAGAAAATCTACAA at -245 (score 6); ATGTAGTTTTTCTACTA at -102 (score 5.5)
  edd (BPSL2932): Phosphogluconate dehydratase (EC 4.2.1.12)
  eda (BPSL2931): 2-dehydro-3-deoxyphosphogluconate aldolase (EC 4.1.2.14)
